Data on one enzyme class from the literature (BRENDA) (part 1 of 2)
Reaction: ATP + Glycerone = ADP + glycerone phosphate
Reaction and mechanism in Escherichia coli: ATP + glycerone = ADP + glycerone phosphate (substrates and products are bound in hemiaminal linkage to the active site histidine, thereby not activating the cataltically reacting hydroxyl group) [Garcia-Alles 2004]; ATP + glycerone = ADP + glycerone phosphate (nucleotide binding structure, mechanism, and function, overview) [Bachler 2005b]
Natural substrates and products in Escherichia coli: phosphoenolpyruvate + glycerone -> pyruvate + glycerone phosphate [Garcia-Alles 2004]; phosphoenolpyruvate + glycerone -> pyruvate + glycerone phosphate (regulation involving de-/phosphorylation, and the 3 subunits with ADP and transcription factor DhaR, overview) [Bachler 2005a]; phosphoenolpyruvate + glycerone -> pyruvate + glycerone phosphate (product: i.e. dihydroxyacetone phosphate) [Bachler 2005b]
Substrates and products in Escherichia coli: phosphorylated DhaM domain of dihydroxyacetone kinase + dihydroxyacetone -> dephospho-DhaM + dihydroxyacetone phosphate (enzyme complex uses the PEP:sugar phosphotransferase protein DhaM instead of ATP as phosphoryl donor) [Gutknecht 2001]; phospho-DhaM + 3,4-dihydroxy-2-butanone -> dephospho-DhaM + 3-hydroxy-2-butanone-4-phosphate [Siebold 2003a]; phospho-DhaM + erythrose -> dephospho-DhaM + erythrose 4-phosphate [Siebold 2003a]; phospho-DhaM + glyceraldehyde -> dephospho-DhaM + glyceraldehyde 2-phosphate [Siebold 2003a]; no activity with glycerol, hydroxyacetone, hydroxypuruvic acid, chloro-3-hydroxyacetone, and methylglyoxal [Garcia-Alles 2004]; phosphoenolpyruvate + DL-glyceraldehyde -> pyruvate + DL-glyceraldehyde 3-phosphate [Garcia-Alles 2004]; phosphoenolpyruvate + glycerone -> pyruvate + glycerone phosphate (product: i.e. dihydroxyacetone phosphate) [Garcia-Alles 2004, Bachler 2005a]; the enzyme is part of a multicomponent enzyme system, the phosphoenolpyruvate:sugar phosphotransferase system PTS [Bachler 2005b]; ATP + dihydroxyacetone -> ADP + dihydroxyacetone phosphate [Shi 2011]
Cofactors in Escherichia coli: ATP (dependent on) [Bachler 2005a]; ADP (subunit DhaL contains ADP as cofactor for phosphate double displacement from subunit DhaM to dihydroxyacetone phosphate, evolution of the binding site, conversion of a substrate binding site into a cofactor binding site, overview, complexing with the enzyme increases the thermal unfolding temperature) [Bachler 2005b]
Metals and ions in Escherichia coli: Mg2+ [Bachler 2005b]
Activators (+) in Escherichia coli: the DhaR transcription factor stimulates the transcription of the dhaKLM operon from a sigma70 promotor and autorepresses expression of DhaR [Bachler 2005a]
Inhibitors (-) in Escherichia coli: chloro-3-hydroxyacetone (binds to the active site) [Garcia-Alles 2004]; D,L-glyceraldehyde (competitive) [Garcia-Alles 2004]; no inhibition by glycerol, hydroxyacetone, hydroxypuruvic acid, and methylglyoxal [Garcia-Alles 2004]; EDTA [Bachler 2005b]
Ki in Escherichia coli: inhibition kinetics [Garcia-Alles 2004]; 0.15 mM for D,L-glyceraldehyde (pH 7.5, 30°C) [Garcia-Alles 2004]
KM in Escherichia coli: 0.045 mM for dihydroxyacetone (pH 7.5, 30°C, DhaK-DhaL-DhaM complex) [Gutknecht 2001]; substrate binding constants and reaction kinetics, overview [Garcia-Alles 2004]; 0.006 mM for glycerone phosphate (pH 7.5, 30°C) [Garcia-Alles 2004]; 0.008 mM for dihydroxyacetone (apparent value, Km above 0.008 mM, wild type enzyme, in 50 mM potassium phosphate pH 7.5, at 22°C) [Shi 2011]; 0.302 mM for dihydroxyacetone (apparent value, mutant enzyme H56A, in 50 mM potassium phosphate pH 7.5, at 22°C) [Shi 2011]; 2.2 mM for dihydroxyacetone (apparent value, mutant enzyme H56N, in 50 mM potassium phosphate pH 7.5, at 22°C) [Shi 2011]
kcat in Escherichia coli: 2.8 s-1 for dihydroxyacetone (pH 7.5, 30°C, DhaK-DhaL-DhaM complex) [Gutknecht 2001]; 4.8 s-1 for glycerone phosphate (pH 7.5, 30°C) [Garcia-Alles 2004]; 1.6 s-1 for dihydroxyacetone (apparent value, mutant enzyme H56A, in 50 mM potassium phosphate pH 7.5, at 22°C) [Shi 2011]; 3.72 s-1 for dihydroxyacetone (apparent value, mutant enzyme H56N, in 50 mM potassium phosphate pH 7.5, at 22°C) [Shi 2011]; 8.45 s-1 for dihydroxyacetone (apparent value, Km above 0.008 mM, wild type enzyme, in 50 mM potassium phosphate pH 7.5, at 22°C) [Shi 2011]
kcat/KM in Escherichia coli: 1.7 mM-1 s-1 for dihydroxyacetone (apparent value, mutant enzyme H56N, in 50 mM potassium phosphate pH 7.5, at 22°C) [Shi 2011]; 5.3 mM-1 s-1 for dihydroxyacetone (apparent value, mutant enzyme H56A, in 50 mM potassium phosphate pH 7.5, at 22°C) [Shi 2011]; 954 mM-1 s-1 for dihydroxyacetone (apparent value, Km above 0.008 mM, wild type enzyme, in 50 mM potassium phosphate pH 7.5, at 22°C) [Shi 2011]
Variants in Escherichia coli: H169A (completely inactive) [Gutknecht 2001]; H439A (completely inactive) [Gutknecht 2001]; H9A (completely inactive) [Gutknecht 2001]; D109A (inactive) [Shi 2011]; D109N (inactive) [Shi 2011]; H128A (inactive) [Shi 2011]; H128K (inactive) [Shi 2011]; H56A (the mutant shows severely reduced catalytic efficiency compared to the wild type enzyme) [Shi 2011]; H56N (the mutant shows severely reduced catalytic efficiency compared to the wild type enzyme) [Shi 2011]
Subunits in Escherichia coli: dimer (2 * 52000) [Gutknecht 2001]; approx. 18000 Da, monomeric state is suggested [Gutknecht 2001]; approx. 35000 Da, monomeric state is suggested [Gutknecht 2001]; enzyme comlex is present in an approx. 1/1/1 ratio of DhaK, DhaL and DhaM [Gutknecht 2001]; trimer (enzyme exists of a small, a large, and a substrate binding subunit) [Garcia-Alles 2004]; trimer (enzyme exists of 3 subunit DhaK, DhaM, and DhaL: DhaK contains the dihydroxyacetone phosphate binding site, DhaL contains ADP as cofactor for phosphate double displacement from DhaM to dihydroxyacetone phosphate, and DhaM provides a phospho-histidine relay between phosphoenolpyruvate and DhaL-ADP) [Bachler 2005a, Bachler 2005b]; heterotetramer [Shi 2011]
Molecular weight in Escherichia coli: 52000 Da (2 * 52000) [Gutknecht 2001]
pH optimum in Escherichia coli: 7.5 (phosphotransferase assay at) [Garcia-Alles 2004]; 7.5 (assay at) [Bachler 2005b]
Temperature optimum in Escherichia coli: 30 °C (phosphotransferase assay at) [Garcia-Alles 2004]; 37 °C (assay at) [Bachler 2005b]
Thermal stability in Escherichia coli: 40 °C (unfolding temperature for the apo-enzyme) [Bachler 2005b]; 65 °C (unfolding temperature for the ADP-bound enzyme) [Bachler 2005b]
Stability in Escherichia coli: not affected by 2 M glycerol [Garcia-Alles 2004]
Crystal structure in Escherichia coli: DhaK and DhaK-dihydroxacetone complex are crystallized from 80 mM sodium acetate, pH 5.0, 160 mM ammonium sulfate, 17% polyethylene glycol 4000, 15% 2-methyl-2,4-pentanediol using hanging drop vapor diffusion, crystals diffract to 1.75 A resolution [Siebold 2003a]; apoenzyme, from solution containing 80 mM sodium acetate, pH 5.0, 160 mM ammonium sulfate, 17% w/v PEG 4000, 15% w/v methylpentanediol, hanging drop vapour diffusion method, apoenzyme-crystals are soaked in 2 mM glyceraldehyde or 5 mM dihydroxyacetone phosphate and flash frozen at -168°C, X-ray diffraction structure determination and analysis at 2.0 and 1.9 A resolution, respectively [Garcia-Alles 2004]; crystal structure of the nucleotide-binding subunit DhaL [Oberholzer 2006]; DhaK-DhaL complex bound to ADP anddihydroxyacetone, hanging drop vapor diffusion method, using 0.1 M HEPES pH 7.5, 3.5 M sodium formate or 0.1 M sodium citrate pH 5.6, 20% (w/v)PEG 8000, at 19°C [Shi 2011]
Cloning in Escherichia coli: overexpression in Escherichia coli [Gutknecht 2001, Siebold 2003a]; phylogenetic analysis [Bachler 2005b]
Purification in Escherichia coli: DEAE-cellulose, Superdex 75 [Gutknecht 2001]; HighQ anion exchange, Superdex 200 [Gutknecht 2001]; DEAE-cellulose, ResourceQ, Superdex 200 [Siebold 2003a]; nickel affinity column chromatography and Superdex 200 gel filtration [Shi 2011]
Reaction and mechanism in Citrobacter freundii: ATP + glycerone = ADP + glycerone phosphate (covalent substrate-binding and random bi bi kinetic mechanism) [Garcia-Alles 2004]; ATP + glycerone = ADP + glycerone phosphate (nucleotide binding structure, mechanism, and function, overview) [Bachler 2005b]; ATP + glycerone = ADP + glycerone phosphate reaction mechanism analysis using hybrid quantum mechanics/molecular mechanics (QM/MM). Asp-assisted mechanism for the phosphorylation reaction from I2 to PAsp, and substrate-assisted mechanism, overview [Bordes 2018]
Natural substrates and products in Citrobacter freundii: ATP + glycerone -> ADP + glycerone phosphate [Garcia-Alles 2004, Bordes 2018]; ATP + glycerone -> ADP + glycerone phosphate (product: i.e. dihydroxyacetone phosphate) [Bachler 2005b]; ATP + dihydroxyacetone -> ADP + dihydroxyacetone phosphate [Sanchez-Moreno 2015]
Substrates and products in Citrobacter freundii: ATP + DL-glyceraldehyde -> ADP + DL-glyceraldehyde 3-phosphate (D,L-glyceraldehyde binds strongly to the enzyme, slow product release) [Garcia-Alles 2004]; ATP + glycerone -> ADP + glycerone phosphate (product: i.e. dihydroxyacetone phosphate) [Garcia-Alles 2004]; no activity with glycerol, hydroxyacetone, hydroxypyruvic acid, chloro-3-hydroxyacetone, and methylglyoxal [Garcia-Alles 2004]; ATP + dihydroxyacetone -> ADP + dihydroxyacetone phosphate [Iturrate 2010]; the enzyme does not show activity with GTP, CTP, TTP and UTP, inorganic triphosphate, and polyphosphate [Sanchez-Moreno 2015]; ATP + glycerone -> ADP + glycerone phosphate [Bordes 2018]
Cofactors in Citrobacter freundii: ATP (dependent on) [Garcia-Alles 2004, Iturrate 2010]; ADP (subunit DhaL contains ADP as cofactor for phosphate double displacement from subunit DhaM to dihydroxyacetone phosphate, evolution of the binding site, conversion of a substrate binding site into a cofactor binding site, overview, complexing with the enzyme increases the thermal unfolding temperature) [Bachler 2005b]
Metals and ions in Citrobacter freundii: Mg2+ [Garcia-Alles 2004]; Mg2+ required, the phosphate groups of the nucleotide are coordinated via two magnesium ions to the side-chain carboxyl groups of aspartates [Bordes 2018]
Inhibitors (-) in Citrobacter freundii: ADP (competitive to ATP, noncompetitive to D,L-glyceraldehyde) [Garcia-Alles 2004]; chloro-3-hydroxyacetone (binds to the active site) [Garcia-Alles 2004]; D,L-glyceraldehyde (competitive) [Garcia-Alles 2004]; glycerol, hydroxyacetone, hydroxypuruvic acid, and methylglyoxal are no inhibitors [Garcia-Alles 2004]
Ki in Citrobacter freundii: inhibition kinetics [Garcia-Alles 2004]; 0.14 mM for ADP (pH 7.5, 30°C) [Garcia-Alles 2004]; 0.6 mM for D,L-glyceraldehyde (pH 7.5, 30°C) [Garcia-Alles 2004]
KM in Citrobacter freundii: substrate binding constants and reaction kinetics, overview [Garcia-Alles 2004]; 0.005 mM for glycerone phosphate (or below, pH 7.5, 30°C) [Garcia-Alles 2004]; 0.1 mM for ATP (pH 7.5, 30°C) [Garcia-Alles 2004]; 0.18 mM for D,L-glyceraldehyde (pH 7.5, 30°C) [Garcia-Alles 2004]; 0.00122 mM for dihydroxyacetone (pH and temperature not specified in the publication) [Iturrate 2010]; 0.00035 mM for ATP (at pH 8.0 and 37°C) [Sanchez-Moreno 2015]
kcat in Citrobacter freundii: 5.17 s-1 for D,L-glyceraldehyde (pH 7.5, 30°C) [Garcia-Alles 2004]; 17.5 s-1 for glycerone phosphate (pH 7.5, 30°C) [Garcia-Alles 2004]; 24.13 s-1 for dihydroxyacetone (pH and temperature not specified in the publication) [Iturrate 2010]; 24.02 s-1 for ATP (at pH 8.0 and 37°C) [Sanchez-Moreno 2015]
kcat/KM in Citrobacter freundii: 19800 mM-1 s-1 for dihydroxyacetone (pH and temperature not specified in the publication) [Iturrate 2010]; 69 mM-1 s-1 for ATP (at pH 8.0 and 37°C) [Sanchez-Moreno 2015]
Function in Citrobacter freundii: analysis of the reaction mechanism of the wild-type enzyme and the most active experimentally measured mutant (Glu526Lys) with polyphosphate as phosphoryl donor by use of hybrid quantum mechanics/molecular mechanics (QM/MM) potentials, with the QM region described by semiempirical and DFT methods. The initial coordinates of the protein and the phospholipid are taken from the X-ray structure of the apoform of enzyme DHAK from Citrobacter freundii (PDB ID 1UN8). The crystal structure contains two protein chains defined as chain A and chain B. Since the full structure is symmetric, a fragment of each chain is removed obtaining a two close domain structure where the chain A fragment corresponds to the DhaL domain, and the chain B to the DhaK-domain. Missing residues of the flexible loop of the L-domain are manually added within the help of Molden program. The coordinates of Dha and magnesium cations are taken from the PDB ID 1UN9 that corresponds to the Dha/ANP form. The ATP binding domain is a barrel composed by eight amphipathic alpha-helix stabilized by a lipid. The phosphate groups of the nucleotide are coordinated via two magnesium ions to the side-chain carboxyl groups of aspartates. Structure-function analysis, overview. Construction of the B3LYP/MM optimized structure corresponding to the transition state of the phosphoryl transfer step for the substrate-assisted mechanism obtained in the wild-type enzyme, and in the E526K mutant Citrobacter freundii [Bordes 2018]
Variants in Citrobacter freundii: E526K (the mutant shows activity with polyphosphate) [Sanchez-Moreno 2015]; K382A (the mutant shows activity with polyphosphate) [Sanchez-Moreno 2015]; K514A (the mutant shows activity with polyphosphate) [Sanchez-Moreno 2015]; R207B (the mutant shows activity with polyphosphate) [Sanchez-Moreno 2015]; R475A (the mutant shows activity with polyphosphate) [Sanchez-Moreno 2015]; E526K based on the use of hybrid quantum mechanics/molecular mechanics (QM/MM) potentials, with the QM region described by semiempirical and DFT methods, the reaction mechanism of the wild-type enzyme and the most active experimentally measured mutant (Glu526Lys) with polyphosphate as phosphoryl donor is explored to elucidate the origin of the activity of this mutant. The mutation favors a more adequate position of the polyphosphate in the active site for the following step, the chemical reaction, to take place. Structure-function analysis, overview [Bordes 2018]
Subunits in Citrobacter freundii: trimer (enzyme exists of 3 subunit DhaK, DhaM, and DhaL: DhaK contains the dihydroxyacetone phosphate binding site, DhaL contains ADP as cofactor for phosphate double displacement from DhaM to dihydroxyacetone phosphate, and DhaM provides a phospho-histidine relay between phosphoenolpyruvate and DhaL-ADP) [Bachler 2005b]; dimer [Iturrate 2010]; homodimer (2 * 63000, SDS-PAGE) [Sanchez-Moreno 2015]; homodimer each subunit is formed by two domains. The dihydroxyacetone (Dha) binding site is located in the DhaK-domain while the ATP binding site is in the DhaL-domain. In the dimer, the subunits are disposed in an anti-parallel way. Therefore, the DhaK-domain of one subunit is faced with the DhaL-domain of the other subunit. The ATP binding domain is a barrel composed by eight amphipathic alpha-helix stabilized by a lipid. The phosphate groups of the nucleotide are coordinated via two magnesium ions to the side-chain carboxyl groups of aspartates. Structure-function analysis, overview [Bordes 2018]
Molecular weight in Citrobacter freundii: 63000 Da (2 * 63000, SDS-PAGE) [Sanchez-Moreno 2015]
pH optimum in Citrobacter freundii: 7.5 (phosphotransferase assay at) [Garcia-Alles 2004]; 7.5 (assay at) [Bachler 2005b]
Temperature optimum in Citrobacter freundii: 30 °C (phosphotransferase assay at) [Garcia-Alles 2004]; 37 °C (assay at) [Bachler 2005b]
Thermal stability in Citrobacter freundii: 40 °C (unfolding temperature for the apo-enzyme) [Bachler 2005b]; 65 °C (unfolding temperature for the ADP-bound enzyme) [Bachler 2005b]; 48.7 °C (the melting temperature is 48.7°C) [Iturrate 2010]
Stability in Citrobacter freundii: enzyme-D,L-glyceraldehyde complex is resistant to SDS [Garcia-Alles 2004]; not affected by 2 M glycerol [Garcia-Alles 2004]
Crystal structure in Citrobacter freundii: crystal structure of enzyme complex with an ATP analogue and dihydroxyacetone at 2.5 A resolution [Siebold 2003b]
Cloning in Citrobacter freundii: phylogenetic analysis [Bachler 2005b]; expressed in Escherichia coli BL21(DE3) cells [Iturrate 2010, Sanchez-Moreno 2015]
Purification in Citrobacter freundii: Ni+2/IDA agarose column chromatography and Superdex 75 gel filtration [Iturrate 2010]; nickel-iminodiacetic acid agarose column chromatography [Sanchez-Moreno 2015]
Natural substrates and products in [Candida] boidinii: ATP + dihydroxyacetone -> ADP + dihydroxyacetone phosphate (second step in assimilation of formaldehyde via the xylulose monophosphate, i.e. dihydroxyacetone cycle during growth of yeast on methanol) [Bystrykh 1990]
Substrates and products in [Candida] boidinii: ATP + dihydroxyacetone => ADP + dihydroxyacetone phosphate [Bystrykh 1990]; ATP + DL-glyceraldehyde -> ADP + glyceraldehyde 3-phosphate (25% of the activity with dihydroxyacetone) [Bystrykh 1990]; ATP + glycerone -> ADP + glycerone phosphate [Bystrykh 1990]; CTP + dihydroxyacetone -> CDP + dihydroxyacetone phosphate (25% of activity with ATP) [Bystrykh 1990]; GTP + dihydroxyacetone -> GDP + dihydroxyacetone phosphate (25% of activity with ATP) [Bystrykh 1990]; ITP + dihydroxyacetone -> IDP + dihydroxyacetone phosphate (25% of activity with ATP) [Bystrykh 1990]; UTP + dihydroxyacetone -> UDP + dihydroxyacetone phosphate (25% of activity with ATP) [Bystrykh 1990]
Cofactors in [Candida] boidinii: no tightly bound cofactor [Bystrykh 1990]
Metals and ions in [Candida] boidinii: Mg2+ (required for activity, no other cation can replace Mg2+) [Bystrykh 1990]; no tightly bound metal ions [Bystrykh 1990]
Inhibitors (-) in [Candida] boidinii: Be2+ [Bystrykh 1990]; Ca2+ [Bystrykh 1990]; Co2+ [Bystrykh 1990]; Cu2+ [Bystrykh 1990]; Mn2+ [Bystrykh 1990]; both components of the MgATP complex inhibit the kinase at excess concentration [Bystrykh 1990]; Zn2+ [Bystrykh 1990]
KM in [Candida] boidinii: 0.35 mM for ATP (pH 8.0, 30-37°C) [Bystrykh 1990]; 0.35 mM for ATP (ATP in form of MgATP2-) [Bystrykh 1990]
Specific activity in [Candida] boidinii: 20.33 µmol/min/mg [Bystrykh 1990]
Subunits in [Candida] boidinii: dimer (2 * 71000, SDS-PAGE) [Bystrykh 1990]
Molecular weight in [Candida] boidinii: 71000 Da (2 * 71000, SDS-PAGE) [Bystrykh 1990]; 139000 Da [Bystrykh 1990]
pH optimum in [Candida] boidinii: 7.8-8.2 [Bystrykh 1990]
Temperature optimum in [Candida] boidinii: 30 °C (assay at) [Bystrykh 1990]; 37 °C (assay at) [Bystrykh 1990]
pH stability in [Candida] boidinii: 6.7-8.7 (optimal stability) [Bystrykh 1990]
Stability in [Candida] boidinii: glycerol, most effective stabilizer, EDTA and MgCl2 stabilize to a lesser extent, inactivated during ammonium sulfate precipitation [Bystrykh 1990]
Purification in [Candida] boidinii: polyethylene glycol 6000, polyethyleneimine, DEAE-Sepharose, Sepharose CL-6B [Bystrykh 1990]
Natural substrates and products in [Candida] methylica: ATP + dihydroxyacetone -> ADP + dihydroxyacetone phosphate (second step in assimilation of formaldehyde via the xylulose monophosphate, i.e. dihydroxyacetone cycle during growth of yeast on methanol) [Hofmann 1990]
Substrates and products in [Candida] methylica: ATP + dihydroxyacetone -> ADP + dihydroxyacetone phosphate [Hofmann 1990]; ATP + DL-glyceraldehyde -> ADP + glyceraldehyde 3-phosphate (25% of the activity with dihydroxyacetone) [Hofmann 1990]; CTP + dihydroxyacetone -> CDP + dihydroxyacetone phosphate (lower than 1% of the activity with ATP) [Hofmann 1990]; GTP + dihydroxyacetone -> GDP + dihydroxyacetone phosphate (lower than 1% of the activity with ATP) [Hofmann 1990]; ITP + dihydroxyacetone -> IDP + dihydroxyacetone phosphate (11.2% of activity with ATP) [Hofmann 1990]; UTP + dihydroxyacetone -> UDP + dihydroxyacetone phosphate (3.1% of the activity with ATP) [Hofmann 1990]
Metals and ions in [Candida] methylica: Ca2+ (can partially replace Mg2+ in activation, 30.3% of activity with Mg2+) [Hofmann 1990]; Co2+ (can partially replace Mg2+ in activation, 57.3% of activity with Mg2+) [Hofmann 1990]; Mg2+ (divalent cation required, highest activity with Mg2+) [Hofmann 1990]
Inhibitors (-) in [Candida] methylica: ADP (5 mM, 60% inhibition) [Hofmann 1990]; Mn2+ (MnCl2) [Hofmann 1990]
KM in [Candida] methylica: 0.011 mM for dihydroxyacetone (pH 7.5, 30°C) [Hofmann 1990]; 0.024 mM for DL-glyceraldehyde (pH 7.5, 30°C) [Hofmann 1990]
Specific activity in [Candida] methylica: 37.65 µmol/min/mg [Hofmann 1990]
pH optimum in [Candida] methylica: 7.5 [Hofmann 1990]
Temperature optimum in [Candida] methylica: 30 °C (assay at) [Hofmann 1990]
Storage in [Candida] methylica: -20°C, 60% glycerol, at least 4 weeks, no loss of activity [Hofmann 1990]
Purification in [Candida] methylica: streptomycin sulfate, ammonium sulfate, Cibacron blue F3G-ASephadex g-200, DEAE cellulose, partially purified [Hofmann 1990]
Substrates and products in Schizosaccharomyces pombe: ATP + dihydroxyacetone -> ADP + dihydroxyacetone phosphate [Itoh 1999]
Metals and ions in Schizosaccharomyces pombe: Ca2+ (4 mM, 116% activation) [Itoh 1999]; Co2+ (4 mM, 20% activation) [Itoh 1999]; Mg2+ (4 mM, 100% activation) [Itoh 1999]; Mn2+ (4 mM, 12% activation) [Itoh 1999]
Inhibitors (-) in Schizosaccharomyces pombe: ADP (competitive inhibition) [Itoh 1999]
Ki in Schizosaccharomyces pombe: 0.2 mM for ADP [Itoh 1999]
KM in Schizosaccharomyces pombe: 0.01 mM for dihydroxyacetone (pH 7.5, 25°C, recombinant enzyme) [Itoh 1999]; 0.63 mM for ATP (pH 7.5, 25°C, recombinant enzyme) [Itoh 1999]
Specific activity in Schizosaccharomyces pombe: 14.9 µmol/min/mg [Itoh 1999]
Subunits in Schizosaccharomyces pombe: dimer (2 * 62000, recombinant enzyme, SDS-PAGE) [Itoh 1999]; dimer (2 * 62245, recombinant enzyme, deduced from amino acid sequence) [Itoh 1999]
Molecular weight in Schizosaccharomyces pombe: 62000 Da (2 * 62000, recombinant enzyme, SDS-PAGE) [Itoh 1999]; 62245 Da (2 * 62245, recombinant enzyme, deduced from amino acid sequence) [Itoh 1999]; 145000 Da (gel filtration) [Itoh 1999]
Cloning in Schizosaccharomyces pombe: expression of dak 1 in Escherichia coli [Itoh 1999]
Purification in Schizosaccharomyces pombe: ammonium sulfate, butyl-Toyopearl, UNO-Q6, recombinant enzyme [Itoh 1999]
Natural substrates and products in Komagataella pastoris: ATP + dihydroxyacetone -> ADP + dihydroxyacetone phosphate (essential for methanol assimilation) [Luers 1998]
Substrates and products in Komagataella pastoris: ATP + dihydroxyacetone -> ADP + dihydroxyacetone phosphate [Luers 1998]; ATP + glycerone -> ADP + glycerone phosphate [Xiao 2012]
Localisation in Komagataella pastoris: cytosol [Luers 1998]
Subunits in Komagataella pastoris: x * 65300, deduced from nucleotide sequence [Luers 1998]
Molecular weight in Komagataella pastoris: 65300 Da (x * 65300, deduced from nucleotide sequence) [Luers 1998]
Cloning in Komagataella pastoris: expressed in Escherichia coli strain BL21(DE3) and in chloroplasts from Nicotiana tabacum cultivar Xanthi [Xiao 2012]
Purification in Komagataella pastoris: HisTrap column chromatography [Xiao 2012]
Natural substrates and products in Saccharomyces cerevisiae: ATP + dihydroxyacetone -> ADP + dihydroxyacetone phosphate (involved in detoxification of dihydroxyacetone) [Molin 2003]
Substrates and products in Saccharomyces cerevisiae: ATP + dihydroxyacetone -> ADP + dihydroxyacetone phosphate [Molin 2003]
KM in Saccharomyces cerevisiae: 0.005 mM for dihydroxyacetone (isoenzyme Dak2) [Molin 2003]; 0.022 mM for 1,3-dihydroxy-2-propanone (isoenzyme Dak1) [Molin 2003]; 0.1 mM for ATP (isoenzyme Dak2) [Molin 2003]; 0.48 mM for ATP (isoenzyme Dak1) [Molin 2003]
Subunits in Saccharomyces cerevisiae: dimer (2 * 59500, isoenzyme Dak1) [Molin 2003]
Molecular weight in Saccharomyces cerevisiae: 59500 Da (2 * 59500, isoenzyme Dak1) [Molin 2003]; 115000 Da (isoenzyme Dak1, gel filtration) [Molin 2003]
Natural substrates and products in Shimwellia blattae: ATP + glycerone -> ADP + glycerone phosphate [Matsubara 2016]
Substrates and products in Shimwellia blattae: ATP + glycerone -> ADP + glycerone phosphate (dihydroxyacetone) [Matsubara 2016]
Function in Shimwellia blattae: 1-propanol production from glycerol is achieved by addition of the ATP-dependent dihydroxyacetone kinase gene to Escherichia coli harboring pKK_mde and pRSF_pduCDEGOQS, reconstruction of the 1,2-propanediol (1,2-PD) synthetic pathway (pKK_mde) in Escherichia coli, pathway overview [Matsubara 2016]
Variants in Shimwellia blattae: 1-propanol production from glycerol is achieved by addition of the ATP-dependent dihydroxyacetone kinase gene to Escherichia coli strain BW38029 harboring pKK_mde and pRSF_pduCDEGOQS, reconstruction of the 1,2-propanediol (1,2-PD) synthetic pathway (pKK_mde), pathway overview [Matsubara 2016]
pH optimum in Shimwellia blattae: 7 (assay at) [Matsubara 2016]
Temperature optimum in Shimwellia blattae: 37 °C (assay at) [Matsubara 2016]
Cloning in Shimwellia blattae: gene dhaK, functional recombinant expression in Escherichia coli strain BW38029 [Matsubara 2016]

Enzyme: EC 2.7.1.29: glycerone kinase.
Class: Transferases > Transferring phosphorus-containing groups > Phosphotransferases with an alcohol group as acceptor
Synonyms: acetol kinase, dAK, DHA kinase, DhaK, DhaK-2, DhaKI, DhaL, dihydroxyacetone kinase, dihydroxyacetone kinase I, FMN cyclase/dha kinase, glycerone kinase, kinase, acetol (phosphorylating), More, PEP-dependent Dha kinase, phosphoenolpyruvate carbohydrate phosphotransferase
KEGG pathways: Fructose and mannose metabolism; Glycerolipid metabolism; Methane metabolism; Microbial metabolism in diverse environments
MetaCyc pathways: formaldehyde assimilation III (dihydroxyacetone cycle); glycerol degradation II; sucrose degradation V (sucrose alpha-glucosidase)
BRENDA pathways: degradation of sugar alcohols
Protein in Escherichia coli: dhaM (P37349), dhaL (P76014), dhaK (P76015) (dhaM (P37349): phosphoryl donor DhaM; dhaL (P76014): DhaL subunit; dhaK (P76015): DhaK subunit) [Gutknecht 2001]; dhaM (P37349), dhaL (P76014), dhaK (P76015) [Siebold 2003a]; dhaM (P37349) [Garcia-Alles 2004]; dhaK (P76015) (subunit DhaK) [Bachler 2005a, Shi 2011]; studied in [Bachler 2005b]; dhaL (P76014) [Oberholzer 2006]
Names used in Escherichia coli: DHA kinase [Garcia-Alles 2004, Bachler 2005a, Shi 2011]; DhaK [Garcia-Alles 2004]; dihydroxyacetone kinase [Garcia-Alles 2004, Bachler 2005a, Bachler 2005b, Oberholzer 2006, Shi 2011]; dihydroxyacetoe phosphate kinases exist in 2 different groups, one utilizing ATP as phosphate donor, the other utilizing phosphoenolpyrivate [Garcia-Alles 2004, Bachler 2005a]; phosphoenolpyruvate carbohydrate phosphotransferase [Bachler 2005a]; dihydroxyacetoe phosphate kinases exist in 2 different groups, one utilizing ATP as phosphate donor, the other utilizing phosphoenolpyruvate [Bachler 2005b]; PEP-dependent Dha kinase [Oberholzer 2006]; DhaK (subunit) [Shi 2011]; DhaL (subunit) [Shi 2011]
Protein in Citrobacter freundii: dhaK (P45510) [Siebold 2003b, Bordes 2018]; studied in [Garcia-Alles 2004, Bachler 2005b, Iturrate 2010]; dhaK (Q1KLC3) [Sanchez-Moreno 2015]
Names used in Citrobacter freundii: DHA kinase [Garcia-Alles 2004]; DhaK [Garcia-Alles 2004, Iturrate 2010, Sanchez-Moreno 2015, Bordes 2018]; dihydroxyacetone kinase [Garcia-Alles 2004, Bachler 2005b, Iturrate 2010, Sanchez-Moreno 2015, Bordes 2018]; dihydroxyacetone phosphate kinases exist in 2 different groups, one utilizing ATP as phosphate donor, the other utilizing phosphoenolpyrivate [Garcia-Alles 2004]; dihydroxyacetoe phosphate kinases exist in 2 different groups, one utilizing ATP as phosphate donor, the other utilizing phosphoenolpyruvate [Bachler 2005b]
Protein in [Candida] boidinii: studied in [Bystrykh 1990]
Protein in [Candida] methylica: studied in [Hofmann 1990]
Protein in Schizosaccharomyces pombe: dak1 (O13902) [Itoh 1999]
Protein in Komagataella pastoris: DAK (O74192) [Luers 1998]; studied in [Xiao 2012]
Names used in Komagataella pastoris: dAK [Xiao 2012]; dihydroxyacetone kinase [Xiao 2012]
Protein in Saccharomyces cerevisiae: DAK2 (P43550), DAK1 (P54838) (DAK2 (P43550): isoenzyme Dak2; DAK1 (P54838): isoenzyme Dak1) [Molin 2003]
Protein in Shimwellia blattae: A0A143T1M7 [Matsubara 2016]
Names used in Shimwellia blattae: ATP-dependent dihydroxyacetone kinase [Matsubara 2016]; DhaK [Matsubara 2016]

References:
[Bystrykh 1990] Bystrykh, L.V.; de Koning, W.; Harder, W. Triokinase from Candida boidinii KD1 (1990), Methods Enzymol., 188, 445-451.
[Hofmann 1990] Hofmann, K.H.; Babel, W. Glycerone kinase from Candida methylica (1990), Methods Enzymol., 188, 451-455.
[Luers 1998] Luers, G.H.; Advani, R.; Wenzel, T.; Subramani, S. The Pichia pastoris dihydroxyacetone kinase is a PTS1-containing, but cytosolic, protein that is essential for growth on methanol (1998), Yeast, 14, 759-771.
[Itoh 1999] Itoh, N.; Tujibata, Y.; Liu, J.Q. Cloning and overexpression in Escherichia coli of the gene encoding dihydroxyacetone kinase isoenzyme I from Schizosaccharomyces pombe, and its application to dihydroxyacetone phosphate production (1999), Appl. Microbiol. Biotechnol., 51, 193-200.
[Gutknecht 2001] Gutknecht, R.; Beutler, R.; Garcia-Alles, L.F.; Baumann, U.; Erni, B. The dihydroxyacetone kinase of Escherichia coli utilizes a phosphoprotein instead of ATP as phosphoryl donor (2001), EMBO J., 20, 2480-2486.
[Siebold 2003a] Siebold, C.; Garcia-Alles, L.F.; Erni, B.; Baumann, U. A mechanism of covalent substrate binding in the x-ray structure of subunit K of the Escherichia coli dihydroxyacetone kinase (2003), Proc. Natl. Acad. Sci. USA, 100, 8188-8192.
[Molin 2003] Molin, M.; Norbeck, J.; Blomberg, A. Dihydroxyacetone kinases in Saccharomyces cerevisiae are involved in detoxification of dihydroxyacetone (2003), J. Biol. Chem., 278, 1415-1423.
[Siebold 2003b] Siebold, C.; Arnold, I.; Garcia-Alles, L.F.; Baumann, U.; Erni, B. Crystal structure of the Citrobacter freundii dihydroxyacetone kinase reveals an eight-stranded alpha -helical barrel ATP-binding domain (2003), J. Biol. Chem., 278, 48236-48244.
[Garcia-Alles 2004] Garcia-Alles, L.F.; Siebold, C.; Nyffeler, T.L.; Flukiger-Bruhwiler, K.; Schneider, P.; Burgi, H.B.; Baumann, U.; Erni, B. Phosphoenolpyruvate- and ATP-dependent dihydroxyacetone kinases: covalent substrate-binding and kinetic mechanism (2004), Biochemistry, 43, 13037-13045.
[Bachler 2005a] Bachler, C.; Schneider, P.; Bahler, P.; Lustig, A.; Erni, B. Escherichia coli dihydroxyacetone kinase controls gene expression by binding to transcription factor DhaR (2005), EMBO J., 24, 283-293.
[Bachler 2005b] Bachler, C.; Flukiger-Bruhwiler, K.; Schneider, P.; Bahler, P.; Erni, B. From ATP as substrate to ADP as coenzyme: functional evolution of the nucleotide binding subunit of dihydroxyacetone kinases (2005), J. Biol. Chem., 280, 18321-18325.
[Oberholzer 2006] Oberholzer, A.E.; Schneider, P.; Baumann, U.; Erni, B. Crystal structure of the nucleotide-binding subunit DhaL of the Escherichia coli dihydroxyacetone kinase (2006), J. Mol. Biol., 359, 539-545.
[Iturrate 2010] Iturrate, L.; Sanchez-Moreno, I.; Oroz-Guinea, I.; Perez-Gil, J.; Garcia-Junceda, E. Preparation and characterization of a bifunctional aldolase/kinase enzyme: a more efficient biocatalyst for C-C bond formation (2010), Chemistry, 16, 4018-4030.
[Xiao 2012] Xiao, S.; Sun, Z.; Wang, S.; Zhang, J.; Li, K.; Chen, L. Overexpressions of dihydroxyacetone synthase and dihydroxyacetone kinase in chloroplasts install a novel photosynthetic HCHO-assimilation pathway in transgenic tobacco using modified Gateway entry vectors (2012), Acta Physiol. Plant., 34, 1975-1985.
[Shi 2011] Shi, R.; McDonald, L.; Cui, Q.; Matte, A.; Cygler, M.; Ekiel, I. Structural and mechanistic insight into covalent substrate binding by Escherichia coli dihydroxyacetone kinase (2011), Proc. Natl. Acad. Sci. USA, 108, 1302-1307.
[Sanchez-Moreno 2015] Sanchez-Moreno, I.; Bordes, I.; Castillo, R.; Ruiz-Pernia, J.J.; Moliner, V.; Garcia-Junceda, E. Tuning the phosphoryl donor specificity of dihydroxyacetone kinase from ATP to inorganic polyphosphate. An insight from computational studies (2015), Int. J. Mol. Sci., 16, 27835-27849.
[Bordes 2018] Bordes, I.; Garcia-Junceda, E.; Sanchez-Moreno, I.; Castillo, R.; Moliner, V. Computational study of the phosphoryl donor activity of dihydroxyacetone kinase from ATP to inorganic polyphosphate (2018), Int. J. Quantum Chem., 118, e25520 .
[Matsubara 2016] Matsubara, M.; Urano, N.; Yamada, S.; Narutaki, A.; Fujii, M.; Kataoka, M. Fermentative production of 1-propanol from D-glucose, L-rhamnose and glycerol using recombinant Escherichia coli (2016), J. Biosci. Bioeng., 122, 421-426 .